Pathway figure: 14–3-3 proteins in MAPK, PI3K/AKT, TGFB/Smad, Wnt/Beta-Catenin and Hippo/YAP signaling pathway
Paper: Versatility of 14-3-3 proteins and their roles in bone and joint-related diseases. Renpeng Zhou, et al. Bone Res. 2024;12(NA). PMC11480210, F2
Automatic matches of the figure's words to Homo sapiens gene names (unchecked): TNF, JUN, PDK1, NPHP4, APC, CTNNB1, BAX

Caption: Roles of 14–3-3 proteins in MAPK, PI3K/AKT, TGF-β/Smad, Wnt/β-Catenin and Hippo/YAP signaling pathway. In the MAPK pathway, 14-3-3 regulates the activation of ERK1/2, JNK, and p38, influencing the transcriptional activity of c-JUN and AP-1, and modulating cell viability. In the PI3K/AKT pathway, 14-3-3 interacts with p85, AKT, and FOXO, affecting the activity of transcription factors like FOXO and regulating cell cycle and proliferation. In the TGF-β/Smad pathway, 14-3-3 interacts with Smad and PDK1, among others, influencing downstream transcription expression and participating in functional regulation. Within the Wnt/β-Catenin pathway, 14-3-3 interacts with β-Catenin, Dvl, and GSK-3β, thereby impacting downstream transcription expression and contributing to the regulation of cell apoptosis. Lastly, in the Hippo/YAP pathway, 14-3-3 interacts with phosphorylated Yap/TAZ or YAP1, influencing downstream transcription expression and participating in the regulation of cell proliferation. Figure created with BioRender.com
